Reaction: 2-Octaprenyl-6-hydroxyphenol + NADP(+) + H2O = 2-Octaprenylphenol + H(+) + O2 + NADPH
Mass and charge balanced.

The same reaction in each source database:
- KEGG: 2-Octaprenylphenol + Oxygen + NADPH + H+ <=> 2-Octaprenyl-6-hydroxyphenol + NADP+ + H2O

Names: 2-polyprenylphenol 6-hydroxylase
EC numbers: 1.14.13.240 (2-polyprenylphenol 6-hydroxylase)
Source identifiers: KEGG R04987
MetaNetX MNXR195797
